Pyridoxal 5'-phosphate biosynthesis in Listeria monocytogenes serovar 1/2a (strain ATCC BAA-679 / EGD-e)

Class: Cofactor biosynthesis

Member: Pyridoxal 5'-phosphate synthase subunit PdxS, gene pdxS (lmo2101), UniProt Q8Y5G2, EC 4.3.3.6
  aldehydo-D-ribose 5-phosphate + D-glyceraldehyde 3-phosphate + L-glutamine = pyridoxal 5'-phosphate + L-glutamate + phosphate + 3 H2O + H(+) [RHEA:31507]
  Function: Catalyzes the formation of pyridoxal 5'-phosphate from ribose 5-phosphate (RBP), glyceraldehyde 3-phosphate (G3P) and ammonia. The ammonia is provided by the PdxT subunit. Can also use ribulose 5-phosphate and dihydroxyacetone phosphate as substrates, resulting from enzyme-catalyzed isomerization of RBP and G3P, respectively.
  Evidence for the pathway: by sequence model
Member: Pyridoxal 5'-phosphate synthase subunit PdxT, gene pdxT (lmo2102), UniProt Q8Y5G1, EC 4.3.3.6, 3.5.1.2
  aldehydo-D-ribose 5-phosphate + D-glyceraldehyde 3-phosphate + L-glutamine = pyridoxal 5'-phosphate + L-glutamate + phosphate + 3 H2O + H(+) [RHEA:31507]
  L-glutamine + H2O = L-glutamate + NH4(+) [RHEA:15889]
  Function: Catalyzes the hydrolysis of glutamine to glutamate and ammonia as part of the biosynthesis of pyridoxal 5'-phosphate. The resulting ammonia molecule is channeled to the active site of PdxS.
  Evidence for the pathway: by sequence model
